MNXR128747: exo-alpha-sialidase

Reaction: N-acetylneuraminate (MNXM1106046) + D-Galactosyl-N-acetyl-D-galactosaminyl-(N-acetylneuraminyl)-D- galactosyl-D-glucosylceramide (MNXM727101) = GD1b (MNXM727122) + H2O (WATER)
Not balanced or not checked.
Compounds:
- N-acetylneuraminate (MNXM1106046; chebi:35418), C11H18NO9, charge -1, SMILES CC(=O)N[C@H]1[C@H]([C@H](O)[C@H](O)CO)OC(O)(C(=O)[O-])C[C@@H]1O
- D-Galactosyl-N-acetyl-D-galactosaminyl-(N-acetylneuraminyl)-D- galactosyl-D-glucosylceramide (MNXM727101; sabiorkM:7672), C56H96N3O31*, charge 0, SMILES [*]C(=O)NC(COC1OC(CO)C(OC2OC(CO)C(OC3OC(CO)C(O)C(OC4OC(CO)C(O)C(O)C4O)C3NC(C)=O)C(OC3(C(=O)O)CC(O)C(NC(C)=O)C(C(O)C(O)CO)O3)C2O)C(O)C1O)C(O)C=CCCCCCCCCCCCCC
- GD1b (MNXM727122; sabiorkM:8418), C67H113N4O39*, charge 0, SMILES [*]C(=O)NC(COC1OC(CO)C(OC2OC(CO)C(OC3OC(CO)C(O)C(OC4OC(CO)C(O)C(O)C4O)C3NC(C)=O)C(OC3(C(=O)O)CC(O)C(NC(C)=O)C(C(O)C(CO)OC4(C(=O)O)CC(O)C(NC(C)=O)C(C(O)C(O)CO)O4)O3)C2O)C(O)C1O)C(O)C=CCCCCCCCCCCCCC
- H2O (WATER; mnx:WATER), H2O, charge 0, SMILES [H]O[H]
EC numbers: 3.2.1.18 (exo-alpha-sialidase)

The same reaction in each source database:
- SABIO-RK 13525: H2O + GD1b = N-Acetylneuraminate + D-Galactosyl-N-acetyl-D-galactosaminyl-(N-acetylneuraminyl)-D- galactosyl-D-glucosylceramide
